Dexamethasone (part 10 of 23)
Mus musculus, Comparative Toxicogenomics Database, MeSH D003907

- [licarin A affects the susceptibility to [INS protein co-treated with 1-Methyl-3-isobutylxanthine co-treated with Dexamethasone]] which results in increased expression of NRF1 mRNA (PMID 29288687)
- [licarin A affects the susceptibility to [INS protein co-treated with 1-Methyl-3-isobutylxanthine co-treated with Dexamethasone]] which results in increased expression of OPA1 mRNA (PMID 29288687)
- [licarin A affects the susceptibility to [INS protein co-treated with 1-Methyl-3-isobutylxanthine co-treated with Dexamethasone]] which results in increased expression of PLIN1 mRNA (PMID 29288687)
- [licarin A affects the susceptibility to [INS protein co-treated with 1-Methyl-3-isobutylxanthine co-treated with Dexamethasone]] which results in increased expression of PLIN1 protein (PMID 29288687)
- [licarin A affects the susceptibility to [INS protein co-treated with 1-Methyl-3-isobutylxanthine co-treated with Dexamethasone]] which results in increased expression of PLIN2 mRNA (PMID 29288687)
- [licarin A affects the susceptibility to [INS protein co-treated with 1-Methyl-3-isobutylxanthine co-treated with Dexamethasone]] which results in increased expression of PLIN4 mRNA (PMID 29288687)
- [licarin A affects the susceptibility to [INS protein co-treated with 1-Methyl-3-isobutylxanthine co-treated with Dexamethasone]] which results in increased expression of PNPLA2 mRNA (PMID 29288687)
- [licarin A affects the susceptibility to [INS protein co-treated with 1-Methyl-3-isobutylxanthine co-treated with Dexamethasone]] which results in increased expression of PNPLA2 protein (PMID 29288687)
- [licarin A affects the susceptibility to [INS protein co-treated with 1-Methyl-3-isobutylxanthine co-treated with Dexamethasone]] which results in increased expression of PPARGC1A mRNA (PMID 29288687)
- [licarin A affects the susceptibility to [INS protein co-treated with 1-Methyl-3-isobutylxanthine co-treated with Dexamethasone]] which results in increased expression of PPARGC1A protein (PMID 29288687)
- [licarin A affects the susceptibility to [INS protein co-treated with 1-Methyl-3-isobutylxanthine co-treated with Dexamethasone]] which results in increased expression of PPARG mRNA (PMID 29288687)
- [licarin A affects the susceptibility to [INS protein co-treated with 1-Methyl-3-isobutylxanthine co-treated with Dexamethasone]] which results in increased expression of PPARG protein (PMID 29288687)
- [licarin A affects the susceptibility to [INS protein co-treated with 1-Methyl-3-isobutylxanthine co-treated with Dexamethasone]] which results in increased expression of PRDM16 mRNA (PMID 29288687)
- [licarin A affects the susceptibility to [INS protein co-treated with 1-Methyl-3-isobutylxanthine co-treated with Dexamethasone]] which results in increased expression of PRDM16 protein (PMID 29288687)
- [licarin A affects the susceptibility to [INS protein co-treated with 1-Methyl-3-isobutylxanthine co-treated with Dexamethasone]] which results in increased expression of SIRT1 protein (PMID 29288687)
- [licarin A affects the susceptibility to [INS protein co-treated with 1-Methyl-3-isobutylxanthine co-treated with Dexamethasone]] which results in increased expression of TBX1 mRNA (PMID 29288687)
- [licarin A affects the susceptibility to [INS protein co-treated with 1-Methyl-3-isobutylxanthine co-treated with Dexamethasone]] which results in increased expression of TFAM mRNA (PMID 29288687)
- [licarin A affects the susceptibility to [INS protein co-treated with 1-Methyl-3-isobutylxanthine co-treated with Dexamethasone]] which results in increased expression of TNFRSF9 mRNA (PMID 29288687)
- [licarin A affects the susceptibility to [INS protein co-treated with 1-Methyl-3-isobutylxanthine co-treated with Dexamethasone]] which results in increased expression of UCP1 mRNA (PMID 29288687)
- [licarin A affects the susceptibility to [INS protein co-treated with 1-Methyl-3-isobutylxanthine co-treated with Dexamethasone]] which results in increased expression of UCP1 protein (PMID 29288687)
- N-(2-(4-bromocinnamylamino)ethyl)-5-isoquinolinesulfonamide affects the susceptibility to [INS protein co-treated with 1-Methyl-3-isobutylxanthine co-treated with Dexamethasone] (PMID 29288687)
- [N-(2-(4-bromocinnamylamino)ethyl)-5-isoquinolinesulfonamide affects the susceptibility to [INS protein co-treated with 1-Methyl-3-isobutylxanthine co-treated with Dexamethasone]] which results in decreased expression of PLIN2 protein (PMID 29288687)
- N-(2-(4-bromocinnamylamino)ethyl)-5-isoquinolinesulfonamide inhibits the reaction [[licarin A affects the susceptibility to [INS protein co-treated with 1-Methyl-3-isobutylxanthine co-treated with Dexamethasone]] which results in increased expression of LIPE protein] (PMID 29288687)
- N-(2-(4-bromocinnamylamino)ethyl)-5-isoquinolinesulfonamide inhibits the reaction [[licarin A affects the susceptibility to [INS protein co-treated with 1-Methyl-3-isobutylxanthine co-treated with Dexamethasone]] which results in increased expression of LIPE protein modified form] (PMID 29288687)
- N-(2-(4-bromocinnamylamino)ethyl)-5-isoquinolinesulfonamide inhibits the reaction [[licarin A affects the susceptibility to [INS protein co-treated with 1-Methyl-3-isobutylxanthine co-treated with Dexamethasone]] which results in increased expression of PLIN1 protein] (PMID 29288687)
- N-(2-(4-bromocinnamylamino)ethyl)-5-isoquinolinesulfonamide inhibits the reaction [[licarin A affects the susceptibility to [INS protein co-treated with 1-Methyl-3-isobutylxanthine co-treated with Dexamethasone]] which results in increased expression of PNPLA2 protein] (PMID 29288687)
- N-(2-(4-bromocinnamylamino)ethyl)-5-isoquinolinesulfonamide inhibits the reaction [[licarin A affects the susceptibility to [INS protein co-treated with 1-Methyl-3-isobutylxanthine co-treated with Dexamethasone]] which results in increased expression of PPARGC1A protein] (PMID 29288687)
- N-(2-(4-bromocinnamylamino)ethyl)-5-isoquinolinesulfonamide inhibits the reaction [[licarin A affects the susceptibility to [INS protein co-treated with 1-Methyl-3-isobutylxanthine co-treated with Dexamethasone]] which results in increased expression of UCP1 protein] (PMID 29288687)
- nuciferine inhibits the reaction [[Dexamethasone co-treated with 1-Methyl-3-isobutylxanthine co-treated with INS protein] results in decreased phosphorylation of PRKAA1 protein] (PMID 26164185)
- nuciferine inhibits the reaction [[Dexamethasone co-treated with 1-Methyl-3-isobutylxanthine co-treated with INS protein] results in decreased phosphorylation of PRKAA2 protein] (PMID 26164185)
- pentagalloylglucose inhibits the reaction [[1-Methyl-3-isobutylxanthine co-treated with Dexamethasone co-treated with INS protein] results in increased expression of PPARG mRNA] (PMID 30721698)
- pentagalloylglucose inhibits the reaction [[1-Methyl-3-isobutylxanthine co-treated with Dexamethasone co-treated with INS protein] results in increased expression of PPARG protein] (PMID 30721698)
- pentagalloylglucose inhibits the reaction [[1-Methyl-3-isobutylxanthine co-treated with Dexamethasone co-treated with INS protein] results in increased expression of SCD1 mRNA] (PMID 30721698)
- pentagalloylglucose inhibits the reaction [[1-Methyl-3-isobutylxanthine co-treated with Dexamethasone co-treated with INS protein] results in increased expression of SCD1 protein] (PMID 30721698)
- pentagalloylglucose inhibits the reaction [[1-Methyl-3-isobutylxanthine co-treated with Dexamethasone co-treated with INS protein] results in increased expression of SREBF1 mRNA] (PMID 30721698)
- pentagalloylglucose inhibits the reaction [[1-Methyl-3-isobutylxanthine co-treated with Dexamethasone co-treated with INS protein] results in increased expression of SREBF1 protein] (PMID 30721698)
- pentagalloylglucose inhibits the reaction [[1-Methyl-3-isobutylxanthine co-treated with Dexamethasone co-treated with INS protein] results in increased phosphorylation of MAPK1 protein] (PMID 30721698)
- pentagalloylglucose inhibits the reaction [[1-Methyl-3-isobutylxanthine co-treated with Dexamethasone co-treated with INS protein] results in increased phosphorylation of MAPK3 protein] (PMID 30721698)
- pentagalloylglucose inhibits the reaction [[1-Methyl-3-isobutylxanthine co-treated with Dexamethasone co-treated with INS protein] results in increased phosphorylation of MAPK8 protein] (PMID 30721698)
- pentagalloylglucose inhibits the reaction [[1-Methyl-3-isobutylxanthine co-treated with Dexamethasone co-treated with INS protein] results in increased phosphorylation of MAPK9 protein] (PMID 30721698)
- Pioglitazone inhibits the reaction [[Ascorbic Acid co-treated with beta-glycerophosphoric acid co-treated with Dexamethasone co-treated with INS protein] results in increased expression of SP7 mRNA] (PMID 32473317)
- Pioglitazone promotes the reaction [[Ascorbic Acid co-treated with beta-glycerophosphoric acid co-treated with Dexamethasone co-treated with INS protein] results in increased expression of PLIN1 mRNA] (PMID 32473317)
- PRKACA protein affects the susceptibility to [INS protein co-treated with 1-Methyl-3-isobutylxanthine co-treated with Dexamethasone] (PMID 29288687)
- [PRKACA protein affects the susceptibility to [INS protein co-treated with 1-Methyl-3-isobutylxanthine co-treated with Dexamethasone]] which results in increased expression of LIPE protein modified form (PMID 29288687)
- [PRKACA protein affects the susceptibility to [INS protein co-treated with 1-Methyl-3-isobutylxanthine co-treated with Dexamethasone]] which results in increased expression of PLIN1 mRNA (PMID 29288687)
- [PRKACA protein affects the susceptibility to [INS protein co-treated with 1-Methyl-3-isobutylxanthine co-treated with Dexamethasone]] which results in increased expression of PLIN1 protein (PMID 29288687)
- [PRKACA protein affects the susceptibility to [INS protein co-treated with 1-Methyl-3-isobutylxanthine co-treated with Dexamethasone]] which results in increased expression of PLIN2 mRNA (PMID 29288687)
- [PRKACA protein affects the susceptibility to [INS protein co-treated with 1-Methyl-3-isobutylxanthine co-treated with Dexamethasone]] which results in increased expression of PNPLA2 mRNA (PMID 29288687)
- [PRKACA protein affects the susceptibility to [INS protein co-treated with 1-Methyl-3-isobutylxanthine co-treated with Dexamethasone]] which results in increased expression of PNPLA2 protein (PMID 29288687)
- [PRKACA protein affects the susceptibility to [INS protein co-treated with 1-Methyl-3-isobutylxanthine co-treated with Dexamethasone]] which results in increased expression of PPARGC1A mRNA (PMID 29288687)
- [PRKACA protein affects the susceptibility to [INS protein co-treated with 1-Methyl-3-isobutylxanthine co-treated with Dexamethasone]] which results in increased expression of UCP1 mRNA (PMID 29288687)
- PRKACA protein promotes the reaction [licarin A affects the susceptibility to [INS protein co-treated with 1-Methyl-3-isobutylxanthine co-treated with Dexamethasone]] (PMID 29288687)
- PRKACA protein promotes the reaction [[licarin A affects the susceptibility to [INS protein co-treated with 1-Methyl-3-isobutylxanthine co-treated with Dexamethasone]] which results in increased expression of LIPE protein modified form] (PMID 29288687)
- PRKACA protein promotes the reaction [[licarin A affects the susceptibility to [INS protein co-treated with 1-Methyl-3-isobutylxanthine co-treated with Dexamethasone]] which results in increased expression of PLIN1 protein] (PMID 29288687)
- PRKACA protein promotes the reaction [[licarin A affects the susceptibility to [INS protein co-treated with 1-Methyl-3-isobutylxanthine co-treated with Dexamethasone]] which results in increased expression of PNPLA2 protein] (PMID 29288687)
- PRKACA protein promotes the reaction [[licarin A affects the susceptibility to [INS protein co-treated with 1-Methyl-3-isobutylxanthine co-treated with Dexamethasone]] which results in increased expression of PPARGC1A mRNA] (PMID 29288687)
- PRKACA protein promotes the reaction [[licarin A affects the susceptibility to [INS protein co-treated with 1-Methyl-3-isobutylxanthine co-treated with Dexamethasone]] which results in increased expression of PPARGC1A protein] (PMID 29288687)
- PRKACA protein promotes the reaction [[licarin A affects the susceptibility to [INS protein co-treated with 1-Methyl-3-isobutylxanthine co-treated with Dexamethasone]] which results in increased expression of PRDM16 mRNA] (PMID 29288687)
- PRKACA protein promotes the reaction [[licarin A affects the susceptibility to [INS protein co-treated with 1-Methyl-3-isobutylxanthine co-treated with Dexamethasone]] which results in increased expression of PRDM16 protein] (PMID 29288687)
- PRKACA protein promotes the reaction [[licarin A affects the susceptibility to [INS protein co-treated with 1-Methyl-3-isobutylxanthine co-treated with Dexamethasone]] which results in increased expression of UCP1 mRNA] (PMID 29288687)
- PRKACA protein promotes the reaction [[licarin A affects the susceptibility to [INS protein co-treated with 1-Methyl-3-isobutylxanthine co-treated with Dexamethasone]] which results in increased expression of UCP1 protein] (PMID 29288687)
- pronuciferine inhibits the reaction [[Dexamethasone co-treated with 1-Methyl-3-isobutylxanthine co-treated with INS protein] results in decreased phosphorylation of PRKAA1 protein] (PMID 26164185)
- pronuciferine inhibits the reaction [[Dexamethasone co-treated with 1-Methyl-3-isobutylxanthine co-treated with INS protein] results in decreased phosphorylation of PRKAA2 protein] (PMID 26164185)
- quinoxyfen inhibits the reaction [[Ascorbic Acid co-treated with beta-glycerophosphoric acid co-treated with Dexamethasone co-treated with INS protein] results in increased expression of SP7 mRNA] (PMID 32473317)
- Rifampin inhibits the reaction [[INS protein co-treated with Dexamethasone co-treated with 1-Methyl-3-isobutylxanthine co-treated with Rosiglitazone co-treated with Indomethacin] results in increased expression of PPARG mRNA] (PMID 33412187)
- Rifampin inhibits the reaction [[INS protein co-treated with Dexamethasone co-treated with 1-Methyl-3-isobutylxanthine co-treated with Rosiglitazone co-treated with Indomethacin] results in increased expression of PPARG mRNA alternative form] (PMID 33412187)
- Rifampin inhibits the reaction [[INS protein co-treated with Dexamethasone co-treated with 1-Methyl-3-isobutylxanthine co-treated with Rosiglitazone co-treated with Indomethacin] results in increased expression of PPARG protein] (PMID 33412187)
- Rosiglitazone affects the susceptibility to [INS protein co-treated with 1-Methyl-3-isobutylxanthine co-treated with Dexamethasone] (PMID 29288687)
- [Rosiglitazone affects the susceptibility to [INS protein co-treated with 1-Methyl-3-isobutylxanthine co-treated with Dexamethasone]] which results in decreased expression of LEP mRNA (PMID 29288687)
- [Rosiglitazone affects the susceptibility to [INS protein co-treated with 1-Methyl-3-isobutylxanthine co-treated with Dexamethasone]] which results in decreased expression of PLIN1 mRNA (PMID 29288687)
- [Rosiglitazone affects the susceptibility to [INS protein co-treated with 1-Methyl-3-isobutylxanthine co-treated with Dexamethasone]] which results in decreased expression of SERPINA3K mRNA (PMID 29288687)
- [Rosiglitazone affects the susceptibility to [INS protein co-treated with 1-Methyl-3-isobutylxanthine co-treated with Dexamethasone]] which results in decreased expression of SLC7A10 mRNA (PMID 29288687)
- [Rosiglitazone affects the susceptibility to [INS protein co-treated with 1-Methyl-3-isobutylxanthine co-treated with Dexamethasone]] which results in decreased expression of TCF21 mRNA (PMID 29288687)
- [Rosiglitazone affects the susceptibility to [INS protein co-treated with 1-Methyl-3-isobutylxanthine co-treated with Dexamethasone]] which results in increased expression of NRF1 mRNA (PMID 29288687)
- [Rosiglitazone affects the susceptibility to [INS protein co-treated with 1-Methyl-3-isobutylxanthine co-treated with Dexamethasone]] which results in increased expression of PPARGC1A mRNA (PMID 29288687)
- [Rosiglitazone affects the susceptibility to [INS protein co-treated with 1-Methyl-3-isobutylxanthine co-treated with Dexamethasone]] which results in increased expression of PPARGC1A protein (PMID 29288687)
- [Rosiglitazone affects the susceptibility to [INS protein co-treated with 1-Methyl-3-isobutylxanthine co-treated with Dexamethasone]] which results in increased expression of PPARG mRNA (PMID 29288687)
- [Rosiglitazone affects the susceptibility to [INS protein co-treated with 1-Methyl-3-isobutylxanthine co-treated with Dexamethasone]] which results in increased expression of PPARG protein (PMID 29288687)
- [Rosiglitazone affects the susceptibility to [INS protein co-treated with 1-Methyl-3-isobutylxanthine co-treated with Dexamethasone]] which results in increased expression of PRDM16 mRNA (PMID 29288687)
- [Rosiglitazone affects the susceptibility to [INS protein co-treated with 1-Methyl-3-isobutylxanthine co-treated with Dexamethasone]] which results in increased expression of PRDM16 protein (PMID 29288687)
- [Rosiglitazone affects the susceptibility to [INS protein co-treated with 1-Methyl-3-isobutylxanthine co-treated with Dexamethasone]] which results in increased expression of SIRT1 protein (PMID 29288687)
- [Rosiglitazone affects the susceptibility to [INS protein co-treated with 1-Methyl-3-isobutylxanthine co-treated with Dexamethasone]] which results in increased expression of TFAM mRNA (PMID 29288687)
- [Rosiglitazone affects the susceptibility to [INS protein co-treated with 1-Methyl-3-isobutylxanthine co-treated with Dexamethasone]] which results in increased expression of UCP1 mRNA (PMID 29288687)
- [Rosiglitazone affects the susceptibility to [INS protein co-treated with 1-Methyl-3-isobutylxanthine co-treated with Dexamethasone]] which results in increased expression of UCP1 protein (PMID 29288687)
- Rosiglitazone inhibits the reaction [[Ascorbic Acid co-treated with beta-glycerophosphoric acid co-treated with Dexamethasone co-treated with INS protein] results in increased expression of RUNX2 mRNA] (PMID 32473317)
- Rosiglitazone inhibits the reaction [[Ascorbic Acid co-treated with beta-glycerophosphoric acid co-treated with Dexamethasone co-treated with INS protein] results in increased expression of SP7 mRNA] (PMID 32473317)
- Rosiglitazone inhibits the reaction [[Dexamethasone co-treated with 1-Methyl-3-isobutylxanthine co-treated with INS protein] results in decreased phosphorylation of PRKAA1 protein] (PMID 26164185)
- Rosiglitazone inhibits the reaction [[Dexamethasone co-treated with 1-Methyl-3-isobutylxanthine co-treated with INS protein] results in decreased phosphorylation of PRKAA2 protein] (PMID 26164185)
- Rosiglitazone promotes the reaction [[Ascorbic Acid co-treated with beta-glycerophosphoric acid co-treated with Dexamethasone co-treated with INS protein] results in increased expression of PLIN1 mRNA] (PMID 32473317)
- Rosiglitazone promotes the reaction [[Ascorbic Acid co-treated with beta-glycerophosphoric acid co-treated with Dexamethasone co-treated with INS protein] results in increased expression of PPARG mRNA] (PMID 32473317)
- Rosiglitazone promotes the reaction [[INS protein co-treated with Dexamethasone co-treated with 1-Methyl-3-isobutylxanthine] results in increased abundance of Triglycerides] (PMID 28595985)
- Rosiglitazone promotes the reaction [[INS protein co-treated with Dexamethasone co-treated with 1-Methyl-3-isobutylxanthine] results in increased expression of PPARG mRNA] (PMID 28595985, 30611848)
- sodium pentaborate inhibits the reaction [[Dexamethasone co-treated with 1-Methyl-3-isobutylxanthine co-treated with INS protein] results in increased expression of KLF5 mRNA] (PMID 28285642)
- sodium pentaborate inhibits the reaction [[Dexamethasone co-treated with 1-Methyl-3-isobutylxanthine co-treated with INS protein] results in increased expression of LEP mRNA] (PMID 28285642)
- sodium pentaborate inhibits the reaction [[Dexamethasone co-treated with 1-Methyl-3-isobutylxanthine co-treated with INS protein] results in increased expression of LIPE mRNA] (PMID 28285642)
- sodium pentaborate inhibits the reaction [[Dexamethasone co-treated with 1-Methyl-3-isobutylxanthine co-treated with INS protein] results in increased expression of PPARG mRNA] (PMID 28285642)
- sodium pentaborate inhibits the reaction [[Dexamethasone co-treated with 1-Methyl-3-isobutylxanthine co-treated with INS protein] results in increased expression of PPARG protein] (PMID 28285642)
- sodium pentaborate inhibits the reaction [[Dexamethasone co-treated with 1-Methyl-3-isobutylxanthine co-treated with INS protein] results in increased expression of SLC2A4 mRNA] (PMID 28285642)
- sodium pentaborate inhibits the reaction [[Dexamethasone co-treated with 1-Methyl-3-isobutylxanthine co-treated with INS protein] results in increased expression of SLC2A4 protein] (PMID 28285642)
- sodium pentaborate inhibits the reaction [[Dexamethasone co-treated with 1-Methyl-3-isobutylxanthine co-treated with INS protein] results in increased expression of SREBF1 mRNA] (PMID 28285642)
- sodium pentaborate inhibits the reaction [[Dexamethasone co-treated with 1-Methyl-3-isobutylxanthine co-treated with INS protein] results in increased expression of TNFRSF1A protein] (PMID 28285642)
- sodium pentaborate inhibits the reaction [[Dexamethasone co-treated with 1-Methyl-3-isobutylxanthine co-treated with INS protein] results in increased phosphorylation of MAPK1 protein] (PMID 28285642)
- sodium pentaborate inhibits the reaction [[Dexamethasone co-treated with 1-Methyl-3-isobutylxanthine co-treated with INS protein] results in increased phosphorylation of MAPK3 protein] (PMID 28285642)
- T 0070907 inhibits the reaction [[[INS protein co-treated with 1-Methyl-3-isobutylxanthine co-treated with Dexamethasone] co-treated with bisphenol A] results in increased activity of PPARG protein] (PMID 26944108)
- tetrabromobisphenol A inhibits the reaction [[Ascorbic Acid co-treated with beta-glycerophosphoric acid co-treated with Dexamethasone co-treated with INS protein] results in increased expression of SP7 mRNA] (PMID 32473317)
- tetrabromobisphenol A promotes the reaction [[Ascorbic Acid co-treated with beta-glycerophosphoric acid co-treated with Dexamethasone co-treated with INS protein] results in increased expression of PLIN1 mRNA] (PMID 32473317)
- TGFB1 protein affects the reaction [[Dexamethasone co-treated with INS protein co-treated with TF protein co-treated with Sodium Selenite] results in decreased expression of SP7 protein] (PMID 32324263)
- TGFB1 protein inhibits the reaction [[Dexamethasone co-treated with INS protein co-treated with TF protein co-treated with Sodium Selenite] results in decreased expression of RUNX2 protein] (PMID 32324263)
- Tretinoin inhibits the reaction [[Ascorbic Acid co-treated with beta-glycerophosphoric acid co-treated with Dexamethasone co-treated with INS protein] results in increased expression of PLIN1 mRNA] (PMID 32473317)
- Tretinoin inhibits the reaction [[Ascorbic Acid co-treated with beta-glycerophosphoric acid co-treated with Dexamethasone co-treated with INS protein] results in increased expression of PPARG mRNA] (PMID 32473317)
- Tretinoin inhibits the reaction [[Ascorbic Acid co-treated with beta-glycerophosphoric acid co-treated with Dexamethasone co-treated with INS protein] results in increased expression of SP7 mRNA] (PMID 32473317)
- tributyltin promotes the reaction [[INS protein co-treated with Dexamethasone co-treated with 1-Methyl-3-isobutylxanthine] results in increased abundance of Triglycerides] (PMID 22197818)
- tributyltin promotes the reaction [[INS protein co-treated with Dexamethasone co-treated with 1-Methyl-3-isobutylxanthine] results in increased expression of LPL mRNA] (PMID 22197818)
- tributyltin promotes the reaction [[INS protein co-treated with Dexamethasone co-treated with 1-Methyl-3-isobutylxanthine] results in increased expression of PPARG mRNA alternative form] (PMID 22197818)
- triphenyltin hydroxide inhibits the reaction [[Ascorbic Acid co-treated with beta-glycerophosphoric acid co-treated with Dexamethasone co-treated with INS protein] results in increased expression of SP7 mRNA] (PMID 32473317)
- triphenyltin hydroxide promotes the reaction [[Ascorbic Acid co-treated with beta-glycerophosphoric acid co-treated with Dexamethasone co-treated with INS protein] results in increased expression of PLIN1 mRNA] (PMID 32473317)
- [14-deoxy-11,12-didehydroandrographolide co-treated with 1-Methyl-3-isobutylxanthine co-treated with Dexamethasone co-treated with INS1 protein] results in increased phosphorylation of RPTOR protein (PMID 30248417)
- 14-deoxy-11,12-didehydroandrographolide inhibits the reaction [[1-Methyl-3-isobutylxanthine co-treated with Dexamethasone co-treated with INS1 protein] results in increased expression of PPARG mRNA] (PMID 30248417)
- 14-deoxy-11,12-didehydroandrographolide inhibits the reaction [[1-Methyl-3-isobutylxanthine co-treated with Dexamethasone co-treated with INS1 protein] results in increased expression of PPARG protein] (PMID 30248417)
- 14-deoxy-11,12-didehydroandrographolide inhibits the reaction [[1-Methyl-3-isobutylxanthine co-treated with Dexamethasone co-treated with INS1 protein] results in increased expression of SCD1 mRNA] (PMID 30248417)
- 14-deoxy-11,12-didehydroandrographolide inhibits the reaction [[1-Methyl-3-isobutylxanthine co-treated with Dexamethasone co-treated with INS1 protein] results in increased expression of SCD1 protein] (PMID 30248417)
- 14-deoxy-11,12-didehydroandrographolide inhibits the reaction [[1-Methyl-3-isobutylxanthine co-treated with Dexamethasone co-treated with INS1 protein] results in increased expression of SREBF1 mRNA] (PMID 30248417)
- 14-deoxy-11,12-didehydroandrographolide inhibits the reaction [[1-Methyl-3-isobutylxanthine co-treated with Dexamethasone co-treated with INS1 protein] results in increased expression of SREBF1 protein] (PMID 30248417)
- 14-deoxy-11,12-didehydroandrographolide inhibits the reaction [[1-Methyl-3-isobutylxanthine co-treated with Dexamethasone co-treated with INS1 protein] results in increased phosphorylation of MAPK1 protein] (PMID 30248417)
- 14-deoxy-11,12-didehydroandrographolide inhibits the reaction [[1-Methyl-3-isobutylxanthine co-treated with Dexamethasone co-treated with INS1 protein] results in increased phosphorylation of MAPK3 protein] (PMID 30248417)
- 14-deoxy-11,12-didehydroandrographolide inhibits the reaction [[1-Methyl-3-isobutylxanthine co-treated with Dexamethasone co-treated with INS1 protein] results in increased phosphorylation of PRKACA protein] (PMID 30248417)
- 14-deoxy-11,12-didehydroandrographolide inhibits the reaction [[1-Methyl-3-isobutylxanthine co-treated with Dexamethasone co-treated with INS1 protein] results in increased phosphorylation of RPS6KB1 protein] (PMID 30248417)
- [15-deoxy-delta(12,14)-prostaglandin J2 co-treated with Dexamethasone co-treated with 1-Methyl-3-isobutylxanthine co-treated with INS1 protein] results in increased expression of PLIN1 mRNA (PMID 34323617)
- [15-deoxy-delta(12,14)-prostaglandin J2 co-treated with Dexamethasone co-treated with 1-Methyl-3-isobutylxanthine co-treated with INS1 protein] results in increased expression of PPARA mRNA (PMID 34323617)
- [1-Methyl-3-isobutylxanthine co-treated with Dexamethasone co-treated with INS1 protein] results in decreased expression of KLF2 mRNA (PMID 25559859)
- [1-Methyl-3-isobutylxanthine co-treated with Dexamethasone co-treated with INS1 protein] results in increased expression of KLF4 mRNA (PMID 25559859)
- [1-Methyl-3-isobutylxanthine co-treated with Dexamethasone co-treated with INS1 protein] results in increased expression of KLF5 mRNA (PMID 25559859)
- [1-Methyl-3-isobutylxanthine co-treated with Dexamethasone co-treated with INS1 protein] results in increased expression of LPIN1 mRNA (PMID 23428407)
- [1-Methyl-3-isobutylxanthine co-treated with Dexamethasone co-treated with INS1 protein] results in increased expression of LPIN1 protein (PMID 25559859)
- [1-Methyl-3-isobutylxanthine co-treated with Dexamethasone co-treated with INS1 protein] results in increased expression of LPL mRNA (PMID 30409764, 39842701)
- [1-Methyl-3-isobutylxanthine co-treated with Dexamethasone co-treated with INS1 protein] results in increased expression of MDH2 mRNA (PMID 23428407)
- [1-Methyl-3-isobutylxanthine co-treated with Dexamethasone co-treated with INS1 protein] results in increased expression of NR1H3 mRNA (PMID 23428407)
- [1-Methyl-3-isobutylxanthine co-treated with Dexamethasone co-treated with INS1 protein] results in increased expression of OGDH mRNA (PMID 23428407)
- [1-Methyl-3-isobutylxanthine co-treated with Dexamethasone co-treated with INS1 protein] results in increased expression of PCK1 mRNA (PMID 23428407)
- [1-Methyl-3-isobutylxanthine co-treated with Dexamethasone co-treated with INS1 protein] results in increased expression of PCX mRNA (PMID 23428407)
